D-glyceraldehyde (Homo sapiens): relations recorded in Recon X
Pathway Commons derived these pairs by rule from the database's reactions. Any PMIDs belong to those reactions, and may not test the pair.

D-glyceraldehyde is produced from D-Tagatose 1-phosphate [PMID 2996495, 6284103, 6298387]; D-glycerate [PMID 170276, 6189823, 6285247, 8155713, 12705826]; glycerol [PMID 6753936, 6815419, 8916913, 9693960, 11716357]; keto-D-fructose 1-phosphate.
D-glyceraldehyde is used to produce D-Tagatose 1-phosphate [PMID 2996495, 6284103, 6298387]; D-glycerate [PMID 170276, 6189823, 6285247, 8155713, 12705826, 23444097]; glyceraldehyde 3-phosphate(2-); glycerol [PMID 6753936, 6815419, 8916913, 9693960, 11716357]; keto-D-fructose 1-phosphate.
D-glyceraldehyde reacts with glycerone phosphate(2-) [PMID 2996495, 6284103, 6298387].